Pathway: protein lipoylation via endogenous pathway
Organism: Escherichia coli (strain SMS-3-5 / SECEC)

Class: Protein modification

Sub-pathway: protein N(6)-(lipoyl)lysine from octanoyl-[acyl-carrier-protein]
Step 1 of 2: Octanoyltransferase, gene lipB (EcSMS35_0650), UniProt B1LKM1, EC 2.3.1.181
  octanoyl-[ACP] + L-lysyl-[protein] = N(6)-octanoyl-L-lysyl-[protein] + holo-[ACP] + H(+) [RHEA:17665]
  Location: Cytoplasm
  Function: Catalyzes the transfer of endogenously produced octanoic acid from octanoyl-acyl-carrier-protein onto the lipoyl domains of lipoate-dependent enzymes. Lipoyl-ACP can also act as a substrate although octanoyl-ACP is likely to be the physiological substrate.
  Evidence for the pathway: by sequence model
Step 2 of 2: Lipoyl synthase, gene lipA (EcSMS35_0648), UniProt B1LKL9, EC 2.8.1.8
  [[Fe-S] cluster scaffold protein carrying a second [4Fe-4S](2+) cluster] + N(6)-octanoyl-L-lysyl-[protein] + 2 oxidized [2Fe-2S]-[ferredoxin] + 2 S-adenosyl-L-methionine + 4 H(+) = [[Fe-S] cluster scaffold protein] + N(6)-[(R)-dihydrolipoyl]-L-lysyl-[protein] + 4 Fe(3+) + 2 hydrogen sulfide + 2 5'-deoxyadenosine + 2 L-methionine + 2 reduced [2Fe-2S]-[ferredoxin] [RHEA:16585]
  Cofactors: [4Fe-4S] cluster
  Location: Cytoplasm
  Function: Catalyzes the radical-mediated insertion of two sulfur atoms into the C-6 and C-8 positions of the octanoyl moiety bound to the lipoyl domains of lipoate-dependent enzymes, thereby converting the octanoylated domains into lipoylated derivatives.
  Evidence for the pathway: by sequence model
